pathway: Tyrosine metabolism

ModelSEED model template for fungi. Each reaction is followed by the functional roles that bring it into a model.

O2 + 2 p-hydroxyphenylpyruvate <=> 2 CO2 + 2 4-Hydroxyphenylacetate (rxn00033; conditional)
NADH + O2 + H+ + 4-Hydroxyphenylacetate <=> H2O + NAD + Homogentisate (rxn01820; conditional)
O2 + Homogentisate <=> H+ + 4-Maleylacetoacetate (rxn01825; conditional)
  requires: homogentisate 1,2-dioxygenase (EC 1.13.11.5)
4-Maleylacetoacetate <=> Fumarylacetoacetate (rxn02276; conditional)
H+ + Fumarate + Acetoacetate <=> H2O + Fumarylacetoacetate (rxn00993; conditional)
H2O2 + 2 L-Diiodotyrosine <=> 2 H2O + T4 + Dehydroalanine (rxn02295; conditional)
  requires: iodide peroxidase (EC 1.11.1.8)
NADH + O2 + H+ + 3-Hydroxyphenylacetate => H2O + NAD + Homoprotocatechuate (rxn02363; conditional)
  requires: 4-hydroxyphenylacetate 3-monooxygenase (EC 1.14.13.3)
O2 + Homoprotocatechuate => H+ + 5-Carboxymethyl-2-hydroxymuconic semialdehyde (rxn02366; conditional)
  requires: 3,4-dihydroxyphenylacetate 2,3-dioxygenase (EC 1.13.11.15)
H2O + NAD + 5-Carboxymethyl-2-hydroxymuconic semialdehyde => NADH + 2 H+ + 5-Carboxymethyl-2-hydroxymuconate (rxn03055; conditional)
  requires: 5-carboxymethyl-2-hydroxymuconate semialdehyde dehydrogenase (EC 1.2.1.60) OR 2-hydroxy-4-carboxymuconate semialdehyde hemiacetal dehydrogenase (EC 1.1.1.312)
5-Carboxymethyl-2-hydroxymuconate <=> 5-Carboxy-2-oxohept-3-enedioate (rxn03040; conditional)
  requires: 5-carboxymethyl-2-hydroxymuconate delta-isomerase (EC 5.3.3.10)
H+ + 5-Carboxy-2-oxohept-3-enedioate => CO2 + 2-Hydroxyhepta-2,4-dienedioate (rxn03041; conditional)
  requires: 5-carboxymethyl-2-oxo-hex-3- ene-1,7-dioate decarboxylase (EC 4.1.1.68)
H2O + 2-Hydroxyhepta-2,4-dienedioate <=> 2,4-Dihydroxyhept-2-enedioate (rxn04706; conditional)
2,4-Dihydroxyhept-2-enedioate => H2O + 2-Oxohept-3-enedioate (rxn02883; conditional)
  requires: 2-oxo-hepta-3-ene-1,7-dioic acid hydratase (EC 4.2.-.-)
2,4-Dihydroxyhept-2-enedioate => Pyruvate + 4-Oxobutanoate (rxn01203; conditional)
  requires: 2,4-dihydroxyhept-2-ene-1,7-dioic acid aldolase (EC 4.1.2.-)
NADP + HPL <=> NADPH + H+ + p-hydroxyphenylpyruvate (rxn02394; conditional)
  requires: (R)-4-hydroxyphenyllactate dehydrogenase (EC 1.1.1.222) OR hydroxyphenylpyruvate reductase (EC 1.1.1.237)
H+ + p-hydroxyphenylpyruvate <=> CO2 + 4-Hydroxyphenylacetaldehyde (rxn02396; conditional)
H2O + NAD + 4-Hydroxyphenylacetaldehyde => NADH + 2 H+ + 4-Hydroxyphenylacetate (rxn01943; conditional)
  requires: 4-hydroxyphenylacetaldehyde dehydrogenase (EC 1.2.1.53)
NADPH + O2 + H+ + 4-Hydroxyphenylacetate <=> H2O + NADP + Homogentisate (rxn01822; conditional)
O2 + H+ + Homogentisate <=> H2O + CO2 + Gentisate aldehyde (rxn01826; conditional)
H2O + NAD + Gentisate aldehyde <=> NADH + 2 H+ + Gentisate (rxn01918; conditional)
H+ + Gentisate <=> CO2 + Quinol (rxn01803; conditional)
p-hydroxyphenylpyruvate <=> 4-Hydroxy-enol-phenylpyruvate (rxn02397; conditional)
  requires: phenylpyruvate tautomerase (EC 5.3.2.1)
NAD + 3-(3,4-Dihydroxyphenyl)lactate <=> NADH + H+ + 3-(3,4-Dihydroxyphenyl)pyruvate (rxn02419; conditional)
  requires: hydroxyphenylpyruvate reductase (EC 1.1.1.237)
2-Oxoglutarate + L-Dopa <=> L-Glutamate + 3-(3,4-Dihydroxyphenyl)pyruvate (rxn01496; conditional)
L-Glutamate + 4-Hydroxyphenylacetyl-CoA <=> CoA + H+ + p-Hydroxyphenylacetylglutamate (rxn03267; conditional)
Caffeoyl-CoA + 3-(3,4-Dihydroxyphenyl)lactate <=> CoA + Rosmarinate (rxn02420; conditional)
L-Dopachrome <=> DHICA (rxn02610; conditional)
H+ + L-Dopachrome <=> CO2 + DHI (rxn02611; gapfilling)
O2 + 2 DHI <=> 2 H2O + 2 Indole-5,6-quinone (rxn03337; conditional)
  requires: monophenol monooxygenase (EC 1.14.18.1)
S-Adenosyl-L-methionine + N-Methyltyramine <=> S-Adenosyl-homocysteine + H+ + Hordenine (rxn02771; conditional)
2-Hydroxyhepta-2,4-dienedioate => 2-Oxohept-3-enedioate (rxn02885; conditional)
  requires: 2-hydroxyhepta-2,4-diene-1,7-dioate isomerase (EC 5.3.3.-)
NAD + Tyrosol <=> NADH + H+ + 4-Hydroxyphenylacetaldehyde (rxn02996; conditional)
  requires: aryl-alcohol dehydrogenase (EC 1.1.1.90)
H2O + NADP + 4-Hydroxyphenylacetaldehyde <=> NADPH + 2 H+ + 4-Hydroxyphenylacetate (rxn01944; conditional)
NADH + O2 + H+ + 4-Hydroxyphenylacetate => H2O + NAD + Homoprotocatechuate (rxn01945; conditional)
  requires: 4-hydroxyphenylacetate 3-monooxygenase (EC 1.14.13.3)
S-Adenosyl-L-methionine + Homoprotocatechuate <=> S-Adenosyl-homocysteine + H+ + Homovanillate (rxn02367; conditional)
NAD + 4-(L-Alanin-3-yl)-2-hydroxy-cis,cis-muconate 6-semialdehyde <=> NADH + H+ + Stizolobate (rxn03153; conditional)
  requires: stizolobate synthase (EC 1.13.11.29)
NADPH + H+ + Stizolobate <=> NADP + 4-(L-Alanin-3-yl)-2-hydroxy-cis,cis-muconate 6-semialdehyde (rxn03154; conditional)
  requires: stizolobate synthase (EC 1.13.11.29)
NAD + 5-(L-Alanin-3-yl)-2-hydroxy-cis,cis-muconate 6-semialdehyde <=> NADH + H+ + Stizolobinate (rxn03155; conditional)
  requires: stizolobinate synthase (EC 1.13.11.30)
NADPH + H+ + Stizolobinate <=> NADP + 5-(L-Alanin-3-yl)-2-hydroxy-cis,cis-muconate 6-semialdehyde (rxn03156; conditional)
  requires: stizolobinate synthase (EC 1.13.11.30)
NAD + 3,4-Dihydroxyphenylethyleneglycol <=> NADH + H+ + 3,4-Dihydroxymandelaldehyde (rxn03333; conditional)
  requires: alcohol dehydrogenase (EC 1.1.1.1)
H2O + NAD + 3,4-Dihydroxymandelaldehyde <=> NADH + 2 H+ + Dihydroxymandelic acid (rxn03335; conditional)
S-Adenosyl-L-methionine + Dihydroxymandelic acid <=> S-Adenosyl-homocysteine + H+ + Vanillylmandelic acid (rxn03339; conditional)
S-Adenosyl-L-methionine + 3,4-Dihydroxyphenylethyleneglycol <=> S-Adenosyl-homocysteine + H+ + 3-Methoxy-4-hydroxyphenylethyleneglycol (rxn03334; conditional)
NADH + O2 + 4-Chlorophenylacetate <=> NAD + Cl- + Homoprotocatechuate (rxn06359; conditional)
H+ + L-Diiodotyrosine + HI <=> I2 + 3-Iodo-L-tyrosine (rxn06542; conditional)
  requires: iodide peroxidase (EC 1.11.1.8)
H2O2 + L-Diiodotyrosine + 3-Iodo-L-tyrosine <=> 2 H2O + Dehydroalanine + T3 (rxn02779; conditional)
  requires: iodide peroxidase (EC 1.11.1.8)
UDP-glucose + Tyrosol <=> UDP + H+ + Salidroside (rxn11646; conditional)
O2 + 2 L-Tyrosine <=> 2 L-Dopa (rxn00024; conditional)
  requires: catechol oxidase (EC 1.10.3.1)
O2 + 2 L-Dopa <=> 2 H2O + 2 Dopaquinone (rxn00036; conditional)
  requires: catechol oxidase (EC 1.10.3.1)
Dopaquinone <=> H+ + Leucodopachrome (rxn11972; gapfilling)
L-Dopa + L-Dopachrome <=> Dopaquinone + Leucodopachrome (rxn02609; gapfilling)
H2O + L-Tyrosine <=> NH3 + Pyruvate + Phenol (rxn00521; conditional)
  requires: tyrosine phenol-lyase (EC 4.1.99.2)
H+ + L-Tyrosine => CO2 + Tyramine (rxn00529; conditional)
  requires: Aromatic-L-amino-acid decarboxylase (EC 4.1.1.28)
H2O + O2 + Tyramine => NH3 + H2O2 + 4-Hydroxyphenylacetaldehyde (rxn01715; conditional)
  requires: Monoamine oxidase (1.4.3.4) OR monoamine oxidase (EC 1.4.3.4)
L-Tyrosine <=> beta-Tyrosine (rxn00531; conditional)
H2O + 3-Fumarylpyruvate <=> Pyruvate + H+ + Fumarate (rxn00801; conditional)
O2 + L-Tyrosine + Tetrahydrobiopterin <=> H2O + Dihydrobiopterin + L-Dopa (rxn01326; conditional)
O2 + L-Dopa <=> H+ + 4-(L-Alanin-3-yl)-2-hydroxy-cis,cis-muconate 6-semialdehyde (rxn01494; conditional)
  requires: stizolobate synthase (EC 1.13.11.29)
O2 + L-Dopa <=> H+ + 5-(L-Alanin-3-yl)-2-hydroxy-cis,cis-muconate 6-semialdehyde (rxn01495; conditional)
  requires: stizolobinate synthase (EC 1.13.11.30)
O2 + L-Tyrosine <=> H2O + Dopaquinone (rxn01497; conditional)
  requires: catechol oxidase (EC 1.10.3.1) OR monophenol monooxygenase (EC 1.14.18.1)
H+ + L-Dopa <=> CO2 + Dopamine (rxn01499; conditional)
O2 + L-Ascorbate + H+ + Dopamine <=> H2O + Dehydroascorbate + Arterenol (rxn01839; conditional)
H2O + O2 + Arterenol <=> NH3 + H2O2 + 3,4-Dihydroxymandelaldehyde (rxn01836; conditional)
H2O + NADP + 3,4-Dihydroxymandelaldehyde <=> NADPH + 2 H+ + Dihydroxymandelic acid (rxn03336; conditional)
S-Adenosyl-L-methionine + Tyramine <=> S-Adenosyl-homocysteine + H+ + N-Methyltyramine (rxn01717; conditional)
S-Adenosyl-L-methionine + Arterenol <=> S-Adenosyl-homocysteine + H+ + L-Adrenaline (rxn01837; conditional)
H2O + O2 + L-Adrenaline <=> H2O2 + Methanamine + 3,4-Dihydroxymandelaldehyde (rxn02087; conditional)
S-Adenosyl-L-methionine + Arterenol <=> S-Adenosyl-homocysteine + H+ + L-Normetanephrine (rxn01838; conditional)
H2O + O2 + L-Normetanephrine <=> NH3 + H2O2 + 3-Methoxy-4-hydroxyphenylglycolaldehyde (rxn03345; conditional)
H2O + NAD + 3-Methoxy-4-hydroxyphenylglycolaldehyde <=> NADH + 2 H+ + Vanillylmandelic acid (rxn03343; conditional)
O2 + Gentisate <=> H+ + Maleylpyruvate (rxn01919; conditional)
  requires: gentisate 1,2-dioxygenase (EC 1.13.11.4)
Maleylpyruvate <=> 3-Fumarylpyruvate (rxn02728; conditional)
H2O2 + H+ + Gentisate <=> H2O + O2 + Gentisate aldehyde (rxn01920; conditional)
  requires: aldehyde oxidase (EC 1.2.3.1)
ATP + CoA + 4-Hydroxyphenylacetate <=> PPi + AMP + 4-Hydroxyphenylacetyl-CoA (rxn01946; conditional)
Glycine + 4-Hydroxyphenylacetyl-CoA <=> CoA + H+ + p-Hydroxyphenylacetylglycine (rxn03268; conditional)
S-Adenosyl-L-methionine + L-Adrenaline <=> S-Adenosyl-homocysteine + H+ + L-Metanephrine (rxn02088; conditional)
H2O + O2 + L-Metanephrine <=> H2O2 + Methanamine + 3-Methoxy-4-hydroxyphenylglycolaldehyde (rxn03346; conditional)
H2O + NADP + 3-Methoxy-4-hydroxyphenylglycolaldehyde <=> NADPH + 2 H+ + Vanillylmandelic acid (rxn03344; conditional)
H2O + NAD + Protocatechuatealdehyde <=> NADH + 2 H+ + Homoprotocatechuate (rxn02364; conditional)
H2O + NADP + Protocatechuatealdehyde <=> NADPH + 2 H+ + Homoprotocatechuate (rxn02365; conditional)
H2O + O2 + Dopamine <=> NH3 + H2O2 + Protocatechuatealdehyde (rxn02993; conditional)
  requires: monoamine oxidase (EC 1.4.3.4)
S-Adenosyl-L-methionine + Dopamine <=> S-Adenosyl-homocysteine + H+ + 3-Methoxytyramine (rxn02994; conditional)
H2O + O2 + 3-Methoxytyramine <=> NH3 + H2O2 + 3-Methoxy-4-hydroxyphenylacetaldehyde (rxn03342; conditional)
H2O + NAD + 3-Methoxy-4-hydroxyphenylacetaldehyde <=> NADH + 2 H+ + Homovanillate (rxn03340; conditional)
H2O + NADP + 5-Carboxymethyl-2-hydroxymuconic semialdehyde <=> NADPH + 2 H+ + 5-Carboxymethyl-2-hydroxymuconate (rxn03056; conditional)
  requires: 2-hydroxy-4-carboxymuconate semialdehyde hemiacetal dehydrogenase (EC 1.1.1.312)
H2O + NADP + 3-Methoxy-4-hydroxyphenylacetaldehyde <=> NADPH + 2 H+ + Homovanillate (rxn03341; conditional)
H+ + 3-Iodo-L-tyrosine + HI <=> L-Tyrosine + I2 (rxn06409; conditional)
  requires: iodide peroxidase (EC 1.11.1.8)
NADH + H+ + L-Dopa <=> NAD + NH3 + Dihydrocaffeic acid (rxn14069; conditional)